Target: SRSF12
Organism: Homo sapiens
Identifier: Q8WXF0
Protein name: Serine/arginine-rich splicing factor 12

Regulation collected from pathway and interaction resources:
- FOXP3 (Forkhead box protein P3) regulates transcription of SRSF12 [HTRIdb; PMID 20554955]
- Binding partners, no direction known: SRPK2 [HINT, InnateDB; PMID 23602568, 33961781, 34133714]

Intercellular roles and location: intracellular